Kinetic measurements of one enzymatic reaction
Homo sapiens: alcohol dehydrogenase (NADP+) (EC 1.1.1.2).
  forward direction; rate law Michaelis-Menten; recombinant; pH 7, 25 °C; kcat/Km(2-Chlorobenzaldehyde) 333.3 M^-1 s^-1, Km(2-Chlorobenzaldehyde) 0.008584 ± 0.000269 M, kcat 2.483 ± 0.06667 s^-1, concentration(NADPH) 0.0002 M
Homo sapiens: alcohol dehydrogenase (NADP+) (EC 1.1.1.2), AKR1A1 (P14550). Source: Major differences exist in the function and tissue-specific expression of human aflatoxin B1 aldehyde reductase and the principal human aldo-keto reductase AKR1 family members (PMID 10510318).
  forward direction; rate law Michaelis-Menten; recombinant; pH 7, 25 °C; Km(2-Chlorobenzaldehyde) 0.000657 ± 2.1e-05 M, kcat/Km(2-Chlorobenzaldehyde) 333.3 M^-1 s^-1, kcat 0.15 ± 0.01667 s^-1, concentration(NADPH) 0.0002 M
Homo sapiens: aldehyde reductase (EC 1.1.1.21).
  forward direction; rate law Sequential ordered Bi Bi; recombinant; pH 7, 25 °C; Km(2-Chlorobenzaldehyde) 1.4e-05 M, kcat 2.3 s^-1, concentration(NADPH) 0.0001 M, kcat/Km(2-Chlorobenzaldehyde) 1.65e+05 M^-1 s^-1

Reaction: H+ + NADPH + 2-Chlorobenzaldehyde <-> NADP+ + 2-Chlorobenzyl alcohol (SABIO-RK)